ADD1 (adducin 1 (alpha))
Signalling relations curated in SPIKE. Organism: Homo sapiens.

- Interacts with: RFX1 [PMID 16289097]; CALM1 (IP) [PMID 16189514]; HSPH1 (IP) [PMID 16189514]; ID2 (IP) [PMID 16189514]